MNXR123133: selenite:reduced acceptor oxidoreductase

Reaction: selenite (MNXM1157) + Acceptor (MNXM8975) + H2O (WATER) = selenate (MNXM2282) + a reduced two electron carrier (MNXM36)
Not balanced or not checked.
EC numbers: 1.97.1.9 (selenate reductase (cytochrome c))

The same reaction in each source database:
- MetaCyc RXN0-2101: selenite + H2O + an oxidized electron carrier <= selenate + a reduced two electron carrier
- ModelSEED rxn26004 (selenite:reduced acceptor oxidoreductase; RXN0-2101.c; selenate reductase): H2O + Selenite + Acceptor = Selenate + Donor-H2
